Reaction: 1,2-Diacyl-sn-glycerol(18:1(9Z)/22:6(4Z,7Z,10Z,13Z,16Z,19Z)) + CDP-choline = Phosphatidylcholine(18:1(9Z)/22:6(4Z,7Z,10Z,13Z,16Z,19Z)) + CMP
Not balanced or not checked.
Compounds:
- 1,2-Diacyl-sn-glycerol(18:1(9Z)/22:6(4Z,7Z,10Z,13Z,16Z,19Z)) (MNXM1091550; biggM:12dgr1819Z226n3)
- CDP-choline (MNXM1103046; chebi:58779), C14H25N4O11P2, charge -1, SMILES C[N+](C)(C)CCOP(=O)([O-])OP(=O)([O-])OC[C@H]1O[C@@H](N2C=CC(N)=NC2=O)[C@H](O)[C@@H]1O
- Phosphatidylcholine(18:1(9Z)/22:6(4Z,7Z,10Z,13Z,16Z,19Z)) (MNXM1093775; biggM:pc1819Z226n3)
- CMP (MNXM1103302; chebi:60377), C9H12N3O8P, charge -2, SMILES NC1=NC(=O)N([C@@H]2O[C@H](COP(=O)([O-])[O-])[C@@H](O)[C@H]2O)C=C1

The same reaction in each source database:
- BiGG: CMP C9H12N3O8P + H+ + Phosphatidylcholine(18:1(9Z)/22:6(4Z,7Z,10Z,13Z,16Z,19Z)) = CDPcholine C14H25N4O11P2 + 1,2-Diacyl-sn-glycerol(18:1(9Z)/22:6(4Z,7Z,10Z,13Z,16Z,19Z))

Names: CDP-choline: diacylglycerol choline phosphotransferase (18:1(9Z)/22:6(4Z,7Z,10Z,13Z,16Z,19Z))

Source identifiers: BiGG CHOPT_OLE_DHA_c
MetaNetX MNXR155266
